SGCD: pathway-derived functional interactions
Reactome functional interaction network. Organism: Homo sapiens.

- SGCD is functionally linked, without direction, to [same complex, shared input] AGRN, DAG1, DMD, DTNA, DTNB, HSPG2, LAMA1, LAMA2, LAMB1, LAMC1, SGCA, SGCB, SGCE, SGCG, SGCZ, SNTA1, SNTB1, SNTB2, SNTG2, SSPN, UTRN.